Organism: Homo sapiens
Source: miRTarBase
Content: experimentally tested microRNA to target interactions; genes are those of the organism named

Repressed targets with strong evidence (5):
- CDK6 (cyclin dependent kinase 6): Luciferase reporter assay; PMID 24747968
- IGFBP2 (insulin like growth factor binding protein 2): Luciferase reporter assay; PMID 24747968
- ABCB1 (ATP binding cassette subfamily B member 1): Luciferase reporter assay, qRT-PCR, Western blot; PMID 27575876
- SNHG8 (small nucleolar RNA host gene 8): Luciferase reporter assay, Western blotting, qRT-PCR; PMID 31620977
- PDGFRA (platelet derived growth factor receptor alpha): Luciferase reporter assay, Western blotting, qRT-PCR; PMID 31620977

Weak evidence from HITS-CLIP, PMID 19536157 (3):
GRM8, RAB3C, TRDN

Weak evidence from HITS-CLIP, PMID 23313552 (4):
ZBTB25, ACACA, WDR41, CPEB4

Weak evidence from HITS-CLIP, PMID 23824327 (8):
CHD4, ERAP2, GCNT1, HRK, ITIH5, ST6GALNAC3, STARD7, WSB1

Weak evidence from HITS-CLIP, PMID 27418678 (2):
CYFIP2, FGF23

Weak evidence from PAR-CLIP, PMID 20371350 (8):
- B2M (beta-2-microglobulin)
- HIC2 (HIC ZBTB transcriptional repressor 2)
- KLHL15 (kelch like family member 15)
- NAMPT (nicotinamide phosphoribosyltransferase)
- NOM1 (nucleolar protein with MIF4G domain 1)
- RBM12B (RNA binding motif protein 12B)
- TWF1 (twinfilin actin binding protein 1)
- ZNF678 (zinc finger protein 678)

Weak evidence from PAR-CLIP, PMID 21572407 (9):
- UBE2B (ubiquitin conjugating enzyme E2 B)
- YY1 (YY1 transcription factor)
- CDC27 (cell division cycle 27)
- ZNF223 (zinc finger protein 223)
- DCUN1D1 (defective in cullin neddylation 1 domain containing 1)
- HOXA10 (homeobox A10)
- ATXN1 (ataxin 1)
- CTTNBP2NL (CTTNBP2 N-terminal like)
- EDEM1 (ER degradation enhancing alpha-mannosidase like protein 1)

Weak evidence from PAR-CLIP, PMID 22012620 (6):
CD2AP, IYD, PARP15, DNTTIP2, SULT1B1, LPP

Weak evidence from PAR-CLIP, PMID 22100165 (4):
- KCNJ10 (potassium inwardly rectifying channel subfamily J member 10)
- OTUD7A (OTU deubiquitinase 7A)
- TMEM196 (transmembrane protein 196)
- UBASH3B (ubiquitin associated and SH3 domain containing B)

Weak evidence from PAR-CLIP, PMID 23446348 (4):
- AGO2 (argonaute RISC catalytic component 2)
- H2AC14 (H2A clustered histone 14)
- MBNL1 (muscleblind like splicing regulator 1)
- ZNF226 (zinc finger protein 226)

Weak evidence from PAR-CLIP, PMID 23592263 (3):
NPEPPS, SMIM13, ZNF354B

Weak evidence from PAR-CLIP, PMID 24398324 (2):
CCND1, PTCH2

Weak evidence from PAR-CLIP, PMID 26701625 (1):
- GOLPH3L (golgi phosphoprotein 3 like)

Weak evidence from PAR-CLIP, PMID 27292025 (1):
POGLUT3

microRNA: hsa-miR-491-3p
